Receptor activity-modifying protein 3 (gene RAMP3, UniProt O60896, HMDBP12702); also called Calcitonin-receptor-like receptor activity-modifying protein 3, CRLR activity-modifying protein 3

Organism: Homo sapiens
Specific function: Plays a role in cardioprotection by reducing cardiac hypertrophy and perivascular fibrosis in a GPER1-dependent manner. Transports the calcitonin gene-related peptide type 1 receptor (CALCRL) and GPER1 to the plasma membrane. Acts as a receptor for adrenomedullin (AM) together with CALCRL.
Domains: RAMP (PF04901)

Associated metabolites:
Calcitonin gene-related peptide; Calcitonin; Adrenomedullin

Pathways:
Vascular smooth muscle contraction (map04270)

Gene Ontology:
Biological process: positive regulation of ERK1 and ERK2 cascade; calcium ion transport; protein transport; intracellular protein transport; amylin receptor signaling pathway; G-protein coupled receptor signaling pathway; cellular response to hormone stimulus; negative regulation of inflammatory response to antigenic stimulus; adrenomedullin receptor signaling pathway; positive regulation of peptidyl-serine phosphorylation; positive regulation of protein kinase A signaling cascade; protein localization to plasma membrane; positive regulation of receptor recycling; cellular response to estradiol stimulus; response to amyloid-beta; positive regulation of cell death; angiogenesis; receptor internalization; positive regulation of protein localization to plasma membrane; adenylate cyclase-activating G-protein coupled receptor signaling pathway; cross-receptor inhibition within G protein-coupled receptor heterodimer; positive regulation of gene expression; positive regulation of protein kinase B signaling cascade; G protein-coupled receptor signaling pathway involved in heart process; positive regulation of calcium ion import across plasma membrane
Cellular component: adrenomedullin receptor complex; amylin receptor complex 3; plasma membrane; lysosome; integral to plasma membrane; cell surface; receptor complex
Molecular function: beta-amyloid binding; coreceptor activity; adrenomedullin receptor activity

References:
PMID 15489334, PMID 12853948, PMID 9620797, PMID 23674134